# Acsl3, acyl-CoA synthetase long-chain family member 3 (Rattus norvegicus)

Lipid-related gene in the LIPID MAPS Proteome Database (LMP012851). Gene ID 114024. UniProt Q63151.

Synonyms: Acs3; Facl3;
Map Location: 9q33
EC Number: 6.2.1.3
Summary: catalyzes initial reaction of fatty acid metabolism to produce Acyl-CoA; plays a key role in lipid metabolism; may mediate the synthesis of brain lipids [RGD, Feb 2006]
Biophysicochemical Properties: Kinetic parameters: KM=402 uM for ATP ; KM=3.0 uM for CoA ; KM=4.3 uM for palmitate ; KM=5.1 uM for oleate ; KM=8.9 uM for arachidonate ; Vmax=2306 nmol/min/mg enzyme with palmitate as substrate ; Vmax=2399 nmol/min/mg enzyme with oleate as substrate ; Vmax=4022 nmol/min/mg enzyme with arachidonate as substrate ;
Catalytic Activity: ATP + a long-chain fatty acid + CoA = AMP + diphosphate + an acyl-CoA.
Cofactor: Name=Mg(2+); Xref=ChEBI:CHEBI:18420; Evidence= ;
Function: Acyl-CoA synthetases (ACSL) activates long-chain fatty acids for both synthesis of cellular lipids, and degradation via beta-oxidation. ACSL3 is required for the incorporation of fatty acids into phosphatidylcholine, the major phospholipid located on the surface of VLDL (very low density lipoproteins) (By similarity). Has mainly an anabolic role in energy metabolism. Mediates hepatic lipogenesis. Preferentially uses myristate, laurate, arachidonate and eicosapentaenoate as substrates. Both isoforms exhibit the same level of activity. {ECO:0000250, ECO:0000269 PubMed:19737935}.
Similarity: Belongs to the ATP-dependent AMP-binding enzyme family
Subcellular Location: Mitochondrion outer membrane ; Single-pass type III membrane protein . Peroxisome membrane ; Single-pass type III membrane protein {ECO:0000250}. Microsome membrane ; Single-pass type III membrane protein . Endoplasmic reticulum membrane ; Single-pass type III membrane protein .
Tissue Specificity: Predominantly expressed in the brain, and to a much lesser extent, in lung, adrenal gland, kidney, small intestine, and adipose tissue but not detected in heart or liver.
KEGG pathways: Adipocytokine signaling pathway; beta-Oxidation, acyl-CoA synthesis; Fatty acid biosynthesis; Fatty acid degradation; Fatty acid metabolism; Metabolic pathways; Peroxisome; PPAR signaling pathway
GO function: acetate-CoA ligase activity (TAS); ATP binding (IEA); long-chain fatty acid-CoA ligase activity (IDA)
GO process: brain development (IEP); fatty acid biosynthetic process (IDA); fatty acid metabolic process (TAS); lipid metabolic process (TAS); long-chain fatty acid import (IEA); long-chain fatty acid metabolic process (IDA); metabolic process (TAS); positive regulation of Golgi to plasma membrane protein transport (IEA); positive regulation of phosphatidylcholine biosynthetic process (IEA); positive regulation of secretion (IEA); response to nutrient (IEP); response to organic cyclic compound (IEP); very-low-density lipoprotein particle assembly (IEA)
GO component: endoplasmic reticulum (IEA); Golgi apparatus (IEA); integral component of membrane (IEA); lipid particle (IEA); mitochondrial outer membrane (IEA); perinuclear region of cytoplasm (IEA); peroxisome (IEA)
Domains: AMP-binding, conserved site; AMP-dependent synthetase/ligase